Curated chemical-gene interactions, Comparative Toxicogenomics Database
Organism: Rattus norvegicus

Effects on cell and tissue processes:
- the compound inhibits the reaction [XDH results in increased response to oxidative stress], in Aorta, Endothelium, Vascular (PMID 8739250)
- the compound inhibits the reaction [XDH inhibits the reaction [Acetylcholine inhibits the reaction [Norepinephrine results in increased vasoconstriction]]], in Aorta, Endothelium, Vascular (PMID 8739250)
- the compound inhibits the reaction [XDH inhibits the reaction [Acetylcholine results in increased vasodilation]], in Aorta, Endothelium, Vascular (PMID 8739250)

Compound: alpha-tocopherol phosphate (MeSH C012552)
